Fanconi Anemia Pathway in Colorectal Cancer: A Novel Opportunity for Diagnosis, Prognosis and Therapy
Fanconi Anemia Pathway in Colorectal Cancer: A Novel Opportunity for Diagnosis, Prognosis and Therapy. Fatemeh Ghorbani Parsa, et al. J Pers Med. 2022 Mar;12(3):396. PMC8950345, F2

The protein–protein network. The protein–protein interaction (PPI) between MMR proteins comprising MLH1, MSH2, MSH6, PMS2, and 22 FA proteins was exported from the STRING database (high confidence (0.7)) [] and visualized by using Cytoscape software, version 3.8.2 []. The association network shows that FANCS, FANCD1, FANCO, and FANCQ are linked with all selected MMR proteins, while FANCM interacts with MSH6, MSH2, and MLH1. FANCD2 is connected to MSH2 and MLH1, whereas FANCJ is associated with MLH1 and PMS2. The FA proteins without direct association with selected MMR proteins have been excluded.

Candidate Homo sapiens genes, from OCR of the figure and alias matching: FANCM, FANCD2, MSH6, MSH2, MLH1, PMS2, RAD51, RAD51C
